clpX regulon
Pseudomonas aeruginosa PAO1, Abasy Atlas

Regulator gene: PA1802, ATP-dependent protease ATP-binding subunit ClpX

Repressed targets (1):
- algU (PA0762), RNA polymerase sigma factor AlgU: strong evidence
